Reaction: ATP + D-sedoheptulose 7-phosphate = 3 ADP + D-sedoheptulose 1,7-bisphosphate
Not balanced or not checked.
Compounds:
- ATP (MNXM3; chebi:30616), C10H12N5O13P3, charge -4, SMILES NC1=NC=NC2=C1N=CN2[C@@H]1O[C@H](COP(=O)([O-])OP(=O)([O-])OP(=O)([O-])[O-])[C@@H](O)[C@H]1O
- D-sedoheptulose 7-phosphate (MNXM733314; chebi:57483), C7H13O10P, charge -2, SMILES O=C(CO)[C@@H](O)[C@H](O)[C@H](O)[C@H](O)COP(=O)([O-])[O-]
- ADP (MNXM40333; chebi:456216), C10H12N5O10P2, charge -3, SMILES NC1=NC=NC2=C1N=CN2[C@@H]1O[C@H](COP(=O)([O-])OP(=O)([O-])[O-])[C@@H](O)[C@H]1O
- D-sedoheptulose 1,7-bisphosphate (MNXM507505; chebi:58335), C7H12O13P2, charge -4, SMILES O=C(COP(=O)([O-])[O-])[C@@H](O)[C@H](O)[C@H](O)[C@H](O)COP(=O)([O-])[O-]

The same reaction in each source database:
- ModelSEED: ATP + Sedoheptulose7-phosphate = 3 ADP + Sedoheptulose 1,7-bisphosphate

Names: ATP:Sedoheptulose 7-phosphate 1-phosphotransferase; R01843_c; 6-phosphofructokinase
EC numbers: 2.7.1.11 (6-phosphofructokinase)
Source identifiers: ModelSEED rxn31658
MetaNetX MNXR179973
